# Repressible alkaline phosphatase (PHO8, YDR481C, UniProt P11491)

Organism: Saccharomyces cerevisiae S288C
EC: 3.1.3.1, 3.1.3.54, 3.1.7.6
Location: Vacuole membrane; Single-pass membrane protein (Potential).
General function: Involved in catalytic activity
Specific function: A phosphate monoester + H(2)O = an alcohol + phosphate

## Pathways
Folate biosynthesis (ec00790)

## Reactions
7,8-dihydroneopterin 3'-triphosphate + water => phosphate + 7,8-Dihydroneopterin + hydron

## Metabolites
D-Fructose 2,6-bisphosphate; Pyrophosphate; Farnesyl pyrophosphate; (2-trans,6-trans)-Farnesol; 7,8-dihydroneopterin 3'-triphosphate; 7,8-Dihydroneopterin; hydron; D-fructofuranose 2-phosphate; water; phosphate

## Gene Ontology
Function: phosphatase activity; catalytic activity; hydrolase activity; hydrolase activity, acting on ester bonds; phosphoric ester hydrolase activity
Process: metabolic process

## References
PMID 3319783, PMID 14562106, PMID 2676517, PMID 1848184, PMID 18407956, PMID 17330950, PMID 9169867